Folic Acid
Salmo salar, Comparative Toxicogenomics Database, MeSH D005492

Effects on cell and tissue processes:
- [Dichlorodiphenyl Dichloroethylene affects folic acid metabolic process] which results in increased abundance of Folic Acid, in Hepatocytes, Cells, Cultured (PMID 29148584)
- [Glyphosate results in decreased regulation of cellular metabolic process] which results in increased abundance of Folic Acid, in Hepatocytes (PMID 35429611)
